Gut-liver axis
Microbiome dysbiosis and immune checkpoint inhibitors: Dual targets in Hepatocellular carcinoma management. Kadek Mercu Narapati Pamungkas, et al. World J Hepatol. 2025 Jul 27;17(7). PMC12308605, F1

Gut-liver axis. The gut microbiota participates in various stages of bile acid metabolism, producing primary bile acids like cholic acid (CA) and chenodeoxycholic acid (CDCA), which are further transformed into secondary bile acids such as deoxycholic acid (DCA) and lithocholic acid. The buildup of hydrophobic bile acids, particularly CA and CDCA, can trigger apoptosis in hepatocytes by activating the p38 mitogen-activated protein kinase signaling pathway, further contributing to chronic inflammation. The farnesoid X receptor (FXR) is essential in safeguarding against liver cancer development. Pathological conditions, such as cholestasis, can lower FXR expression, intensifying the inflammatory response. Additionally, less-immunogenic lipopolysaccharide, produced by gut microbes, interact with toll-like receptor 4 on hepatic stellate cells (HSCs). This interaction activates HSCs, promoting liver fibrosis and facilitating the advancement of hepatocellular carcinoma. DCA is known to cause DNA damage by activating the nuclear factor kappa B signaling pathway, leading to the release of inflammatory cytokines, including interleukin-1β, interleukin-6, tumor necrosis factor-alpha, interferon-gamma, interleukin-8, and reactive oxygen species. These processes exacerbate liver damage and contribute to the progression of Hepatocellular carcinoma. CA: Cholic acid; CDCA: Chenodeoxycholic acid; DCA: Deoxycholic acid; FXR: Farnesoid X receptor; TNF-α: Tumor necrosis factor-alpha; IL: Interleukin; IFN-γ: Interferon-gamma
